Cephalexin monohydrate
KEGG compound C08099
Also called: Cephalexin

## Properties
  Formula: C16H17N3O4S. H2O
  Exact mass: 365.1045
  Mol weight: 365.41

## Comment
  Same as: D00906

## Cross-references
  CAS: 23325-78-2
  PubChem: 10299
  ChEBI: 3535
  NIKKAJI: J2.194.820I
